Organism: Homo sapiens

Regulation collected from pathway and interaction resources:
AR (Androgen receptor) regulates transcription of [this gene product] [HTRIdb; PMID 20610535]

Intercellular roles and location: intracellular

Target: SHCBP1L
Identifier: Q9BZQ2
Protein name: Testicular spindle-associated protein SHCBP1L